A human signalling or metabolic network element (an asterisk marks a variant)

## Definition
RET* -> RAS -> RAF -> MEK -> ERK

## Steps
1. RET* activates RAS (HRAS, KRAS, NRAS).
2. RAS activates RAF (ARAF, BRAF, RAF1).
3. RAF activates MEK (MAP2K1, MAP2K2).
4. MEK activates ERK (MAPK1, MAPK3).

## Variants
5979v1 (RET*)  RET fusion

## Genes
RET; ret proto-oncogene (GeneID 5979)
HRAS; HRas proto-oncogene, GTPase (GeneID 3265)
KRAS; KRAS proto-oncogene, GTPase (GeneID 3845)
NRAS; NRAS proto-oncogene, GTPase (GeneID 4893)
ARAF; A-Raf proto-oncogene, serine/threonine kinase (GeneID 369)
BRAF; B-Raf proto-oncogene, serine/threonine kinase (GeneID 673)
RAF1; Raf-1 proto-oncogene, serine/threonine kinase (GeneID 5894)
MAP2K1; mitogen-activated protein kinase kinase 1 (GeneID 5604)
MAP2K2; mitogen-activated protein kinase kinase 2 (GeneID 5605)
MAPK1; mitogen-activated protein kinase 1 (GeneID 5594)
MAPK3; mitogen-activated protein kinase 3 (GeneID 5595)

Name of this network: RET fusion kinase to RAS-ERK signaling pathway
KEGG network element N00008, Homo sapiens
Type: Variant

## Network maps
Non-small cell lung cancer (nt06266)
Thyroid cancer (nt06274)
ERK signaling (cancer) (nt06210)

## Pathways
Thyroid cancer (hsa05216)
Non-small cell lung cancer (hsa05223)

## Diseases
Thyroid cancer (H00032)
Non-small cell lung cancer (H00014)

## References
Tirro E et al. Molecular Alterations in Thyroid Cancer: From Bench to Clinical Practice. Genes (Basel) 10:709 (2019) doi:10.3390/genes10090709
Ferrara R et al. Clinical and Translational Implications of RET Rearrangements in Non-Small Cell Lung Cancer. J Thorac Oncol 13:27-45 (2018) doi:10.1016/j.jtho.2017.10.021
Santoro M et al. RET Gene Fusions in Malignancies of the Thyroid and Other Tissues. Genes (Basel) 11:424 (2020) doi:10.3390/genes11040424
Al-Jundi M et al. Novel Targeted Therapies for Metastatic Thyroid Cancer-A Comprehensive Review. Cancers (Basel) 12:2104 (2020) doi:10.3390/cancers12082104
